Data on one enzyme class from the literature (BRENDA)

Mizugaki, M.; Nishimaki, T.; Yamamoto, H.; Nishimura, S.; Sagi, M.; Yamanaka, H. Studies on the metabolism of unsaturated fatty acids. VIII. Induction of 2,4-dienoyl-CoA reductase in Escherichia coli on the addition of unsaturated fatty acids (1982), J. Biochem., 91, 1453-1456.
Organisms: Escherichia coli, Escherichia coli B / ATCC 11303
Substrates and products: 2-trans,4-trans-hexadienoyl-CoA + NADPH => ? [Escherichia coli, Escherichia coli B / ATCC 11303]
Cofactors: NADPH (not NADH) [Escherichia coli]
Inhibitors (-): iodoacetic acid (inhibition of 70-80% at concentration of 1 mM) [Escherichia coli]; N-ethylmaleimide (inhibition of 70-80% at concentration of 1 mM) [Escherichia coli]
pH optimum: 7.4 (trans,trans-2,4-hexadienoyl-CoA + NADPH) [Escherichia coli]
pH stability: 6-7.5 (stable at 40°C for 10 min) [Escherichia coli]; 8 (activity loss about 50%) [Escherichia coli]; 9 (total loss of activity) [Escherichia coli]
Purification: gel filtration [Escherichia coli]

Dommes, V.; Luster, W.; Cvetanovic, M.; Kunau, W.H. Purification by affinity chromatography of 2,4-dienoyl-CoA reductases from bovine liver and Escherichia coli (1982), Eur. J. Biochem., 125, 335-341.
Organisms: Bos taurus, Escherichia coli
Substrates and products: 2-trans,4-trans-decadienoyl-CoA + NADPH -> 2-trans-decenoyl-CoA + NADP+ [Escherichia coli, Bos taurus]
Cofactors: NADPH [Escherichia coli, Bos taurus]
Specific activity: 3.9 µmol/min/mg (2-trans,4-trans-decadienoyl-CoA, NADPH) [Bos taurus]; 10.9 µmol/min/mg (2-trans,4-trans-decadienoyl-CoA, NADPH) [Escherichia coli]
Localisation: mitochondrion [Bos taurus]
Source tissue: liver [Bos taurus]
Purification: dye-ligand chromatography, general ligand affinity-chromatography [Bos taurus]; ion-exchange chromatography or dye-ligand chromatography, affinity chromatography [Escherichia coli]

Gruvitz, A.; Rottensteiner, H.; Kilpelainen, S.H.; Hartig, A.; Hiltunen, J.K.; Binder, M.; Dawes, I.W.; Hamilton, B. The Saccharomyces cerevisiae peroxisomal 2,4-dienoyl-CoA reductase is encoded by the oleate-inducible gene SPS19 (1997), J. Biol. Chem., 272, 22140-22147.
Organisms: Saccharomyces cerevisiae
Substrates and products: 2,4-hexadienoyl-CoA + NADPH -> trans-3-hexenoyl-CoA + NADP+
Specific activity: 1.79 µmol/min/mg (2,4-hexadienoyl-CoA, NADPH)
Subunits: homodimer (2 * 34000, SDS-PAGE)
Molecular weight: 34000 Da (2 * 34000, SDS-PAGE); 69000 Da (encoded by the oleate inducible gene SPS19, gel filtration)
Purification: ion-exchange chromatography

He, X.Y.; Yang, S.Y.; Schulz, H. Cloning and expression of the fadH gene and characterization of the gene product 2,4-dienoyl coenzyme A reductase from Escherichia coli (1997), Eur. J. Biochem., 248, 516-520.
Organisms: Escherichia coli
Substrates and products: 2-trans,4-trans-decadienoyl-CoA + NADPH -> 2-trans-decenoyl-CoA + NADP+
KM: 0.0023 mM for 2-trans,4-trans-decadienoyl-CoA; 0.05 mM for NADPH
kcat: 16 s-1 for 2-trans,4-trans-decadienoyl-CoA
Molecular weight: 72550 Da (purified recombinant enzyme, encoded by the gene fadH, SDS-PAGE)
Cloning: expressed in Escherichia coli

Liang, X.; Thorpe, C.; Schulz, H. 2,4-Dienoyl-CoA reductase from Escherichia coli is a novel iron-sulfur flavoprotein that functions in fatty acid beta-oxidation (2000), Arch. Biochem. Biophys., 380, 373-379.
Organisms: Escherichia coli
Substrates and products: 2-trans,4-cis-decadienoyl-CoA + NADPH -> 3-trans-decenoyl-CoA + NADP+; 2-trans,4-cis-decadienoyl-CoA + NADPH -> 2-decenoyl-CoA + NADP+ (product: initial reaction product); 2-trans,4-trans-decadienoyl-CoA + NADPH -> 3-decenoyl-CoA + NADP+; 5-phenyl-2,4-pentadienoyl-CoA + NADPH -> ?
Cofactors: FAD (determined by HPLC or fluorometrically, molar ratio of cofactor to enzyme: 1); FMN (determined by HPLC or fluorometrically, molar ratio of cofactor to enzyme: 1); NADPH (hydrogen transfer of a hydride ion from NADPH to the substrate via the enzyme bound FAD)
Metals and ions: Iron (4Fe-4S-cluster or iron-sulfur-cluster)
Cloning: expressed in Escherichia coli

De Nys, K.; Meyhi, E.; Mannaerts, G.P.; Fransen, M.; Van Veldhoven, P.P. Characterisation of human peroxisomal 2,4-dienoyl-CoA reductase (2001), Biochim. Biophys. Acta, 1533, 66-72.
Organisms: Homo sapiens
Substrates and products: 2,4,7,10,13,16,19-docosaheptaenoyl-CoA + NADPH -> ?; 2,4-hexadienoyl-CoA + NADPH -> trans-3-hexenoyl-CoA + NADP+; 2,4-trans-decadienoyl-CoA + NADPH -> ? + NADP+; 2-trans,4-trans-decadienoyl-CoA + NADPH -> 3-decenoyl-CoA + NADP+
Cofactors: NADPH
Inhibitors (-): albumin
KM: 0.006 mM for 2,4-decadienoyl-CoA (in the present of 0.1% albumin); 0.059 mM for 2,4-hexadienoyl-CoA (in the presence of 0.1% albumin); 0.102 mM for 2,4,7,10,13,16,19-docosaheptaenoyl-CoA (in the absence of albumin)
Localisation: peroxisome
Source tissue: liver
Molecular weight: 30780 Da (encoded by the gene pDCR, calculated from sequence of cDNA)
Temperature optimum: 30 °C (enzyme essay)
Storage: sensitive to freezing, activity loss upon storage on ice

Ren, Y.; Schulz, H. Metabolic functions of the two pathways of oleate beta-oxidation double bond metabolism during the beta-oxidation of oleic acid in rat heart mitochondria (2003), J. Biol. Chem., 278, 111-116.
Organisms: Rattus norvegicus
Natural substrates and products: 3,5-cis-tetradecadienoyl-CoA is also converted by the reductase pathway of beta-oxidation in mitochondria via 2,4-cis-didehydrotetradecadienoyl-CoA; trans-trans-2,4-hexadecadienoyl-CoA + NADPH -> trans-2-hexadecenoyl-CoA + NADP+ (step in the beta-oxidation of oleoyl-CoA via 2-trans-5-cis-tetradecadienoyl-CoA in mitochondria via the reductase-dependent pathway, enzyme is not involved in the isomerase-dependent pathway, overview)
Substrates and products: 2,4-cis-tetradecadienoyl-CoA + NADPH -> 2-cis-dehydroacyl-CoA + NADP+ (low activity); 2,4-trans-tetradecadienoyl-CoA + NADPH -> 2-trans-dehydroacyl-CoA + NADP+
Cofactors: NADPH (absolutely dependent on)
Inhibitors (-): NADH inhibits mitochondrial beta-oxidation, while acetyl-CoA has no effect
KM: kinetics of oleoyl-CoA degradation in mitochondrial protein extract
Localisation: mitochondrion
Source tissue: heart
pH optimum: 8 (assay at)
Purification: partial, solubilization of enzyme using Triton X-100 from heart mitochondria

Hubbard, P.A.; Liang, X.; Schulz, H.; Kim, J.J. The crystal structure and reaction mechanism of Escherichia coli 2,4-dienoyl-CoA reductase (2003), J. Biol. Chem., 278, 37553-37560.
Organisms: Escherichia coli
Reaction and mechanism: a (2E)-2-enoyl-CoA + NADP+ = a (2E,4E)-2,4-dienoyl-CoA + NADPH + H+ (reaction mechanism, active site structure, substrate binding site, His252 is the catalytic residue)
Cofactors: flavin (enzyme is a iron-sulfur flavoenzyme)
Metals and ions: Fe2+ (enzyme is a iron-sulfur flavoenzyme)
Crystal structure: 15 mg/ml purified recombinant enzyme, hanging drop vapour diffusion method, reservoir solution: 30% PEG 5000 monomethyl ether, 0.2 M sodium acetate, 0.1 M ammonium sulfate, 0.1 M 3-(N-morpholino)ethane sulfonic acid, pH 6.5, precipitant solution: 18% PEG 5000 monomethyl ether, 180 mM sodium acetate, 90 mM ammonium sulfate, 90 mM 3-(N-morpholino)ethane sulfonic acid, mixture in a ratio 1:1.5, 1 week, no cryoprotection, X-ray diffraction structure determination and analysis at 2.2 A resolution, heavy atom derivatives
Cloning: expression in strain BL21(DE3)
Purification: recombinant enzyme from strain BL21(DE3) via DEAE ion exchange and affinity chromatography

Chu, X.; Yu, W.; Chen, G.; Li, D. Expression, purification, and characterization of His-tagged human mitochondrial 2,4-dienoyl-CoA reductase (2003), Protein Expr. Purif., 31, 292-297.
Organisms: Homo sapiens
Natural substrates and products: key enzyme in the beta-oxidation of unsaturated fatty acids
Substrates and products: 2,4-trans-decadienoyl-CoA + NADPH -> ? + NADP+; 2,4-trans-hexadienoyl-CoA + NADPH -> trans-3-hexenoyl-CoA + NADP+
Cofactors: NADPH
KM: 0.0062 mM for 2,4-trans-decadienoyl-CoA (recombinant His-tagged truncated enzyme, pH 6.0, 22°C); 0.0265 mM for 2,4-trans-hexadienoyl-CoA (recombinant His-tagged truncated enzyme, pH 6.0, 22°C); 0.0605 mM for NADPH (recombinant His-tagged truncated enzyme, pH 6.0, 22°C)
Specific activity: 7.21 µmol/min/mg (purified recombinant truncated His-tagged enzyme, substrate 2,4-trans-hexadienoyl-CoA)
Localisation: mitochondrion
Subunits: x * 34000, recombinant truncated His-tagged enzyme, SDS-PAGE
Molecular weight: 34000 Da (x * 34000, recombinant truncated His-tagged enzyme, SDS-PAGE)
pH optimum: 6 (assay at)
Temperature optimum: 22 °C (assay at room temperature)
Thermal stability: 22 °C (purified recombinant truncated enzyme is highly stable at room temperature)
Storage: -80°C, purified recombinant truncated enzyme, completely stable for at least 6 months; 22°C, room temperature, purified recombinant truncated enzyme, 70% remaining activity after 1 week; 4°C, purified recombinant truncated enzyme, completely stable for 1 week
Cloning: functional overexpression of truncated His-tagged enzyme in Escherichia coli strain BL21(DE3)
Purification: recombinant His-tagged truncated enzyme from Escherichia coli strain BL21(DE3) by one-step nickel affinity chromatography, to over 95% purity

Tu, X.; Hubbard, P.A.; Kim, J.J.; Schulz, H. Two distinct proton donors at the active site of Escherichia coli 2,4-dienoyl-CoA reductase are responsible for the formation of different products (2008), Biochemistry, 47, 1167-1175.
Organisms: Escherichia coli
Substrates and products: 2-trans,4-trans-decadienoyl-CoA + NADPH -> 2-trans-decenoyl-CoA + NADP+ (product: 2-trans-decenoyl-CoA is the normal product of the wild type enzyme in bacteria); 2-trans,4-trans-decadienoyl-CoA + NADPH -> 3-trans-decenoyl-CoA + NADP+ (product: 3-trans-decenoyl-CoA is the product of the mutant enzymes Y166F, H252A, and H252A/Y166F)
Cofactors: 4Fe-4S-center; NADPH (dependent)
Metals and ions: Iron (the wild type enzyme contains 3.9 mol iron per protein)
KM: 0.00044 mM for NADPH (mutant enzyme Y166F, in 50 mM potassium phosphate buffer (pH 7.4)); 0.0008 mM for NADPH (wild type enzyme, in 50 mM potassium phosphate buffer (pH 7.4)); 0.00141 mM for NADPH (mutant enzyme C337A, in 50 mM potassium phosphate buffer (pH 7.4)); 0.0024 mM for NADPH (mutant enzyme H252A/Y166F, in 50 mM potassium phosphate buffer (pH 7.4)); 0.00534 mM for NADPH (mutant enzyme E164A, in 50 mM potassium phosphate buffer (pH 7.4)); 0.00548 mM for NADPH (mutant enzyme H252A, in 50 mM potassium phosphate buffer (pH 7.4))
kcat: 0.008 s-1 for NADPH (mutant enzyme C337A, in 50 mM potassium phosphate buffer (pH 7.4)); 0.011 s-1 for NADPH (mutant enzyme H252A, in 50 mM potassium phosphate buffer (pH 7.4)); 0.15 s-1 for NADPH (mutant enzyme E164A, in 50 mM potassium phosphate buffer (pH 7.4)); 0.44 s-1 for NADPH (mutant enzyme H252A/Y166F, in 50 mM potassium phosphate buffer (pH 7.4)); 2.5 s-1 for NADPH (mutant enzyme Y166F, in 50 mM potassium phosphate buffer (pH 7.4)); 9.5 s-1 for NADPH (wild type enzyme, in 50 mM potassium phosphate buffer (pH 7.4))
Specific activity: 0.0015 µmol/min/mg (mutant enzyme C334A/C337A, with 2-trans,4-trans-decadienoyl-CoA as substrate); 0.0067 µmol/min/mg (mutant enzyme C337A, with 2-trans,4-trans-decadienoyl-CoA as substrate); 0.007 µmol/min/mg (mutant enzyme H252A, with 2-trans,4-trans-decadienoyl-CoA as substrate); 0.095 µmol/min/mg (mutant enzyme E164A, with 2-trans,4-trans-decadienoyl-CoA as substrate); 0.33 µmol/min/mg (mutant enzyme H252A/Y166F, with 2-trans,4-trans-decadienoyl-CoA as substrate); 2.02 µmol/min/mg (mutant enzyme Y166F, with 2-trans,4-trans-decadienoyl-CoA as substrate); 7.54 µmol/min/mg (wild type enzyme, with 2-trans,4-trans-decadienoyl-CoA as substrate)
Variants: C334A/C337A (the mutation exhibits 0.02% of wild type activity); C337A (the mutation results in the loss of most of the iron and acid-labile sulfur and exhibits 0.09% of wild type activity); E164A (mutant exhibits 1.5% of the wild type activity); H252A (the mutation exhibits 0.09% of wild type activity); H252F (mutant is inactive); Y166F (mutant exhibits 27% of the wild type activity, however, the product of the reduction is 3-enoyl-CoA instead of 2-enoyl-CoA); Y166F/E164Q (double mutant is inactive); Y166F/H252A (the double mutation exhibits 4.4% of the wild type activity)
Cloning: expressed in Escherichia coli BL21 cells
Purification: NTA-Ni2+ agarose column chromatography

Hua, T.; Wu, D.; Ding, W.; Wang, J.; Shaw, N.; Liu, Z.J. Studies of human 2,4-dienoyl CoA reductase shed new light on peroxisomal betta-oxidation of unsaturated fatty acids (2012), J. Biol. Chem., 287, 28956-28965.
Organisms: Homo sapiens
Substrates and products: (2E,4E)-2,4-decadienoyl-CoA + NADPH -> ?; (2E,4E)-2,4-hexadienoyl-CoA + NADPH -> ?
KM: 0.0127 mM for (2E,4E)-2,4-decadienoyl-CoA (pH 7.4, 20°C); 0.0716 mM for (2E,4E)-2,4-hexadienoyl-CoA (pH 7.4, 20°C)
Localisation: peroxisome
Variants: D137A (relative activity: 3.32% (substrate: 2,4-decadienoyl CoA), 1.27% (substrate: 2,4-hexadienoyl CoA) (wild-type: 100%)); D155A (relative activity: 36.3% (substrate: 2,4-decadienoyl CoA), 59.6% (substrate: 2,4-hexadienoyl CoA) (wild-type: 100%)); D186A (relative activity: 6.21% (substrate: 2,4-decadienoyl CoA), 1.86% (substrate: 2,4-hexadienoyl CoA) (wild-type: 100%)); D268A (relative activity: 2.75% (substrate: 2,4-decadienoyl CoA), 1.14% (substrate: 2,4-hexadienoyl CoA) (wild-type: 100%)); D86A (relative activity: 1.70% (substrate: 2,4-decadienoyl CoA), 1.76% (substrate: 2,4-hexadienoyl CoA) (wild-type: 100%)); E215A (relative activity: 28.9% (substrate: 2,4-decadienoyl CoA), 7.59% (substrate: 2,4-hexadienoyl CoA) (wild-type: 100%))
Subunits: analytical ultracentrifugation analysis of purified pDCR reveals that the protein exists as a mixture of monomers, dimers, and tetramers in solution
Crystal structure: the crystal structure of a ternary complex of peroxisomal 2,4-dienoyl CoA reductases (pDCR) with hexadienoyl CoA and NADP is described. The structure of pDCR refined to 1.84 A resolution reveals the absence of the tyrosine-serine pair seen in the active site of mitochondrial DCR. Instead, aspartate hydrogen-bonded to the Calpha hydroxyl via a water molecule perturbs the water molecule for protonation of the substrate
Cloning: expressed in Escehrichia coli as a His-tagged fusion protein
Purification: Ni-NTA chromatography

Semini, G.; Paape, D.; Blume, M.; Sernee, M.F.; Peres-Alonso, D.; Calvignac-Spencer, S.; Doellinger, J.; Jehle, S.; Saunders, E.; McConville, M.J.; Aebischer, T. Leishmania encodes a bacterium-like 2,4-dienoyl-coenzyme A reductase that is required for fatty acid beta-oxidation and intracellular parasite survival (2020), mBio, 11, e01057 .
Organisms: Leishmania major
Substrates and products: (2E,4E)-2,4-decadienoyl-CoA + NADPH + H+ -> (2E)-2-decaenoyl-CoA + NADP+
Function: physiological function DECR is the major reductase involved in polyunsaturated fatty acid beta-oxidation. DECR is related to bacterial reductases. A DECR null mutant is unable to catabolize unsaturated fatty acids and accumulates the intermediate 2,4-decadienoyl-CoA. The mutant is unable to survive in macrophages and is avirulent in BALB/c mice
Expression: expression of DECR is highly upregulated in amastigote stages (up-regulated)
Localisation: mitochondrion
Source tissue: amastigote; promastigote

Enzyme: EC 1.3.1.34: 2,4-dienoyl-CoA reductase [(2E)-enoyl-CoA-producing].
Synonyms: 2,4-dienoyl coenzyme A reductase, 2,4-dienoyl-CoA reductase, 2,4-dienoyl-CoA reductase (NADPH), 2,4-dienoyl-CoA reductase [NADPH], 4-enoyl-CoA reductase (NADPH), 4-enoyl-CoA reductase [NADPH], DCR, DECR, pDCR, peroxisomal 2,4-dienoyl CoA reductase
BRENDA pathways: lipid metabolism
Mizugaki 1982, Names used: 2,4-dienoyl-CoA reductase [Escherichia coli]
Dommes 1982, Names used: 2,4-dienoyl-CoA reductase [Escherichia coli, Bos taurus]
Gruvitz 1997, Names used: 2,4-dienoyl-CoA reductase
He 1997, Names used: 2,4-dienoyl-CoA reductase
Liang 2000, Names used: 2,4-dienoyl-CoA reductase
De Nys 2001, Protein: DECR2 (Q9NUI1)
De Nys 2001, Names used: 2,4-dienoyl-CoA reductase
Ren 2003, Names used: 2,4-dienoyl-CoA reductase
Hubbard 2003, Names used: 2,4-dienoyl-CoA reductase; DCR
Chu 2003, Names used: 2,4-dienoyl-CoA reductase; DECR
Tu 2008, Protein: fadH (P42593)
Tu 2008, Names used: DCR
Hua 2012, Protein: DECR2 (Q9NUI1)
Hua 2012, Names used: pDCR; peroxisomal 2,4-dienoyl CoA reductase